Tetrahydrofolate interconversion in Clostridium tetani (strain Massachusetts / E88)

Class: One-carbon metabolism

Member: Formate--tetrahydrofolate ligase, gene fhs (CTC_02304), UniProt Q891R3, EC 6.3.4.3
  (6S)-5,6,7,8-tetrahydrofolate + formate + ATP = (6R)-10-formyltetrahydrofolate + ADP + phosphate [RHEA:20221]
  Evidence for the pathway: by sequence model
Member: Bifunctional protein FolD, gene folD (CTC_01579), UniProt Q894G6, EC 1.5.1.5, 3.5.4.9
  (6R)-5,10-methylene-5,6,7,8-tetrahydrofolate + NADP(+) = (6R)-5,10-methenyltetrahydrofolate + NADPH [RHEA:22812]
  (6R)-5,10-methenyltetrahydrofolate + H2O = (6R)-10-formyltetrahydrofolate + H(+) [RHEA:23700]
  Function: Catalyzes the oxidation of 5,10-methylenetetrahydrofolate to 5,10-methenyltetrahydrofolate and then the hydrolysis of 5,10-methenyltetrahydrofolate to 10-formyltetrahydrofolate.
  Evidence for the pathway: by sequence model
